fatty acid alpha-dioxygenase
Rhea reaction RHEA:16329

Enzyme classification: EC 1.13.11.92, fatty acid alpha-dioxygenase
Equation: (9Z,12Z,15Z)-octadecatrienoate + O2 = (R)-2-hydroperoxy-(9Z,12Z,15Z)-octadecatrienoate
Left side:
- (9Z,12Z,15Z)-octadecatrienoate [α-linolenate]: CHEBI:32387; formula C18H29O2, charge -1; SMILES CC/C=C\C/C=C\C/C=C\CCCCCCCC(=O)[O-]
- O2 [dioxygen]: CHEBI:15379; formula O2, charge 0; SMILES O=O
Right side:
- (R)-2-hydroperoxy-(9Z,12Z,15Z)-octadecatrienoate [(R)-2-hydroperoxy-α-linolenate]: CHEBI:76161; formula C18H29O4, charge -1; SMILES CC/C=C\C/C=C\C/C=C\CCCCCC[C@@H](OO)C(=O)[O-]
Reaction SMILES (left to right): CC/C=C\C/C=C\C/C=C\CCCCCCCC(=O)[O-].O=O>>CC/C=C\C/C=C\C/C=C\CCCCCC[C@@H](OO)C(=O)[O-]
Status: approved, chemically balanced.
Gene Ontology function: GO:0102672 fatty acid alpha-dioxygenase activity
Cross-references: KEGG R12775
Specific form of: a 1,2-saturated fatty acid + O2 = a (2R)-2-hydroperoxy fatty acid (RHEA:63508)

Enzymes curated in Swiss-Prot (3 proteins, 3 organisms):
- Arabidopsis thaliana (Mouse-ear cress): DOX1, Alpha-dioxygenase 1 (Q9SGH6; physiological direction left-to-right; experimental; PMID:10455113)
- Nicotiana tabacum (Common tobacco): PIOX, Alpha-dioxygenase PIOX (A0A1S3ZX38; physiological direction left-to-right; experimental; PMID:9724698)
- Oryza sativa subsp. japonica (Rice): PIOX, Alpha-dioxygenase PIOX (Q2QRV3; physiological direction left-to-right; experimental; PMID:18596034)

Literature: PMID:10455113
